Pathway figure: IL-6/JAK/STAT3 Signaling in Breast Cancer Metastasis: Biology and Treatment
Paper: IL-6/JAK/STAT3 Signaling in Breast Cancer Metastasis: Biology and Treatment. Sara G. Manore, et al. Front Oncol. 2022;12:866014. PMC8964978, F1
Candidate Homo sapiens genes, from OCR of the figure and alias matching: STAT3, ADAM10, ADAM17
Candidate Mus musculus genes, from OCR of the figure and alias matching: Stat3, Adam10, Adam17

Caption: Overview of IL-6/JAK/STAT3 Classic, Trans-signaling, and Trans-presentation. Classic Signaling (left) occurs when IL-6 binds membrane-bound IL-6Rα leading to the subsequent formation of a trimeric receptor complex with signal-transducing subunit, gp130. Two trimeric IL-6/IL-6Rα/gp130 complexes bind through the D1 domain of gp130 to form a hexameric receptor complex for intracellular signaling through the JAK/STAT3 pathway. JAKs are recruited to the membrane and phosphorylate the cytoplasmic tail of gp130 and STAT3. pSTAT3 homodimerizes and translocates into the nucleus for activation of transcription. Trans-signaling (middle) occurs when IL-6Rα presents in a soluble form through mRNA alternative splicing or proteolysis by ADAM10/17. IL-6 binds sIL-6Rα to form a hexameric receptor complex through membrane-bound gp130 for signal transduction. Sgp130 antagonizes IL-6 signaling through sequestration of IL-6/sIL-6Rα. Trans-presentation (right), or “cluster signaling,” occurs between two different cells. A gp130 receptor complex on a receiving cell responds to a IL-6/IL-6Rα complex on a transmitting cell to induce downstream STAT3 signaling.
